ydaO-yuaA regulon
Oceanobacillus iheyensis HTE831, RegPrecise 3

Biological process: Cell wall metabolism; Osmotic stress response
Regulator family: RF00379
Regulog: ydaO-yuaA - Bacillales
Regulator type: RNA regulatory element
Size: 3 genes in 1 operons
Method: comparative genomics reconstruction; positions are relative to the first gene's start codon

Regulated operons:
- ktrA-ktrB-ktrB. Element: CTTTTTAGTCGCTGA... at -216 (score 94.4). Genes: ktrA (OB1662): Potassium uptake protein, integral membrane component, KtrA; ktrB (OB1663): Potassium uptake protein, integral membrane component, KtrB; ktrB (OB1664): Potassium uptake protein, integral membrane component, KtrB.
